EC 3.5.1.4: amidase (BRENDA) (part 7 of 8)
Reaction: a monocarboxylic acid amide + H2O = a monocarboxylate + NH3

Nel, A.J.; Tuffin, I.M.; Sewell, B.T.; Cowan, D.A. Unique aliphatic amidase from a psychrotrophic and haloalkaliphilic Nesterenkonia isolate (2011), Appl. Environ. Microbiol., 77, 3696-3702.
Organisms: Nesterenkonia sp., Nesterenkonia sp. AN1
Protein: C6K3Z5 (isolated from mineral soil collected from the Miers Valley, McMurdo region, eastern Antarctica) [Nesterenkonia sp., Nesterenkonia sp. AN1]
Substrates and products: the enzyme NitN has an active site and a fold characteristic of the nitrilase superfamily, but shows only amidase activity, no nitrilase activity [Nesterenkonia sp., Nesterenkonia sp. AN1]; propanamide + H2O -> propanoic acid + NH3 [Nesterenkonia sp., Nesterenkonia sp. AN1]
Subunits: dimer (2 * 27950, about, sequence calculation) [Nesterenkonia sp.]; one active site per monomer, the active-site cysteine lies in a solvent-accessible pocket, structure analysis, overview [Nesterenkonia sp.]
Molecular weight: 27950 Da (2 * 27950, about, sequence calculation) [Nesterenkonia sp.]
pH optimum: 6.5-7.5 [Nesterenkonia sp.]
Temperature optimum: 30 °C [Nesterenkonia sp.]
Crystal structure: purified recombinant His-tagged enzyme, hanging drop vapour diffusion, from 0.1 M sodium acetate trihydrate, and 2 M ammonium sulfate, pH 4.6, single wavelengh X-ray diffraction structure determination and analysis at 1.7 A resolution [Nesterenkonia sp.]
Cloning: gene nitN, DNA and amino acid sequence determination and analysis, expression as His-tagged enzyme in Escherichia coli [Nesterenkonia sp.]
Purification: recombinant His-tagged enzyme from Escherichia coli by nickel affinity chromatography [Nesterenkonia sp.]

Shen, W.; Chen, H.; Jia, K.; Ni, J.; Yan, X.; Li, S. Cloning and characterization of a novel amidase from Paracoccus sp. M-1, showing aryl acylamidase and acyl transferase activities (2012), Appl. Microbiol. Biotechnol., 94, 1007-1018.
Organisms: Paracoccus sp.
Protein: G9FKH7 (gene pamH)
Substrates and products: acetamide + H2O -> acetate + NH3; acrylamide + H2O -> acrylate + NH3; benzamide + H2O -> benzoate + NH3; the PamH enzyme exhibits amidase activity, aryl acylamidase activity (EC 3.5.1.13), and acyl transferase activity. It shows excellent activity toward the majority of the aromatic and aliphatic amides, such as acetamide, propionamide, phenylacetamide, and benzamide. The aromatic amides, with substitutions of one or two carbons in the ring by a nitrogen, have a negative influence on amidase activity, leading to low specific activity values for pyrazinamide and nicotinamide. No activity is detectable on long-chain aliphatic amide hexanoamides. Amino acid amides are also hydrolyzed by the enzyme. The enzyme possesses urease activity, but N-methyl substituted is not hydrolyzed by the enzyme. The amidase shows low activity on asparagines (9%), L-glutamine (17%), and D-glutamine (13%) corresponding to benzamide (100%). The anilide substrate range of the enzyme is very narrow and cannot hydrolyze butachlor, acetochlor, 4-nitroacetanilide, p-chloroacetanilide, or other structurally analogous compounds; nicotinamide + H2O -> nicotinate + NH3 (low activity, reaction of EC 3.5.1.19); phenylacetamide + H2O -> phenylacetate + NH3; propionamide + H2O -> propionate + NH3; pyrazinamide + H2O -> pyrazinate + NH3 (low activity)
Metals and ions: Ca2+ (activates at 1 mM); Mg2+ (activates at 1 mM); Mn2+ (activates at 1 mM)
Inhibitors (-): 1,10-phenanthroline (20-30% inhibition at 1 mM); 2-mercaptoethanol (52% inhibition at 1 mM); 4-chloromercurybenzoate; Co2+ (strong inhibition); Cr2+; Cu2+ (strong inhibition); EDTA (20-30% inhibition at 1 mM); Fe2+; Hg2+ (complete inhibition); iodoacetamide; Ni2+; PMSF (strong inhibition); SDS; Triton X-100; Tween-80; Zn2+
KM: 2.8 mM for Acrylamide (pH 7.0, 35°C, recombinant enzyme)
Specific activity: 14.33 µmol/min/mg (purified recombinant wild-type enzyme, pH 7.0, 35°C, substrate acrylamides); 39.82 µmol/min/mg (purified recombinant wild-type enzyme, pH 7.0, 35°C, substrate benzamide)
Function: evolution (the enzyme belongs to the amidase signature enzyme family); the enzyme maintains a core alpha/beta/alpha structure and the G-(GAV)-S-(GS)2-GX-(GSAE)-(GSAVYCT)-X-(LIVMT)-(GSA)-X6-(GSAT)-X-(GA)-X-(DE)-X-(GA)-X-S-(LIVM)-R-X-P-(GSACTL) sequence motif
Variants: K84A (site-directed mutagenesis, the mutant shows no detectable hydrolysis activity); S159A (site-directed mutagenesis, the mutant shows no detectable hydrolysis activity); S183A (site-directed mutagenesis, the mutant shows no detectable hydrolysis activity)
Subunits: x * 52000, about, sequence calculation
Molecular weight: 52000 Da (x * 52000, about, sequence calculation)
pH optimum: 8 (recombinant enzyme)
pH range: 5.5-10 (activity range, profile overview)
Temperature optimum: 45 °C (recombinant enzyme)
Temperature range: 15-70 °C (activity range, profile overview)
pI: 5.13 (isoelectric focusing)
pH stability: 4.5-10 (purified recombinant enzyme, over 50% activity within this range at 35°C)
Thermal stability: 40-60 °C (the purified recombinant wild-type enzyme is fairly stable up to 40°C, has 25% residual activity at 50°C after 1 h, and is completely inactivated at 60°C after 30 min)
Cloning: gene pamh, genetic organization, DNA and amino acid sequence determination and analysis, sequence comparison, recombinant expression of His6-tagged wild-type and mutant enzymes in Escherichia coli strain BL21(DE3). The enzyme is only successfully expressed using autoinduction media under low-temperature incubation at 25°C, otherwise, the expressed proteins forms inclusion bodies
Purification: recombinant His6-tagged wild-type enzyme 5.82fold from Escherichia coli strain BL21 (DE3) by ammonium sulfate fractionation, dialysis, anion exchange chromatography, gel filtration, and ultrafiltration
Names used: PamH

Borges, P.; Pacheco, R.; Karmali, A. Pseudomonas aeruginosa amidase: aggregation in recombinant Escherichia coli (2011), Biotechnol. J., 6, 888-897.
Organisms: Pseudomonas aeruginosa, Pseudomonas aeruginosa 8602
Protein: gene amiE [Pseudomonas aeruginosa, Pseudomonas aeruginosa 8602]
Substrates and products: formation of acetohydroxamic acid using acetamide and hydroxylamine as substrates [Pseudomonas aeruginosa, Pseudomonas aeruginosa 8602]
Inhibitors (-): (2R,3R)-allo-2-methyl-4-oxo-3-oxetanylcarbamic acid tert-butyl ester [Pseudomonas aeruginosa]; (2R,3S)-2-methyl-4-oxo-3-oxetanylcarbamic acid benzyl ester [Pseudomonas aeruginosa]; (2R,3S)-2-methyl-4-oxo-3-oxetanylcarbamic acid tert-butyl ester [Pseudomonas aeruginosa]; (2S,3R)-2-methyl-4-oxo-3-oxetanylcarbamic acid 5-phenylpentyl ester (potent inhibitor, rapidly cleaved in plasma) [Pseudomonas aeruginosa]; (2S,3R)-2-methyl-4-oxo-3-oxetanylcarbamic acid benzyl ester [Pseudomonas aeruginosa]; (2S,3R)-2-methyl-4-oxo-3-oxetanylcarbamic acid tert-butyl ester [Pseudomonas aeruginosa]; (2S,3S)-allo-2-methyl-4-oxo-3-oxetanylcarbamic acid tert-butyl ester [Pseudomonas aeruginosa]; (R)-(2-oxo-3-oxetanyl)carbamic acid tert-butyl ester [Pseudomonas aeruginosa]; (R)-1-methyl-3-(2-oxo-3-oxetanyl)urea [Pseudomonas aeruginosa]; (R)-2-oxo-3-oxetanylcarbamic acid benzyl ester [Pseudomonas aeruginosa]; (R,S)-2-oxocyclobutylcarbamic acid benzyl ester (weak inhibition) [Pseudomonas aeruginosa]; (S)-(2-oxo-3-oxetanyl)carbamic acid tert-butyl ester [Pseudomonas aeruginosa]; (S)-1-methyl-3-(2-oxo-3-oxetanyl)urea [Pseudomonas aeruginosa]; (S)-2-oxo-3-oxetanylcarbamic acid benzyl ester [Pseudomonas aeruginosa]; 3-(4-phenylbutyl)oxetan-2-one [Pseudomonas aeruginosa]; 6-(benzyloxy)-N-[(3S)-2-oxooxetan-3-yl]naphthalene-2-carboxamide [Pseudomonas aeruginosa]; 6-methoxy-N-[(3S)-2-oxooxetan-3-yl]naphthalene-2-carboxamide [Pseudomonas aeruginosa]; cyclobutylcarbamic acid benzyl ester (weak inhibition) [Pseudomonas aeruginosa]; ethyl 6-[[(3S)-2-oxooxetan-3-yl]carbamoyl]naphthalene-2-carboxylate [Pseudomonas aeruginosa]; N-[(3S)-2-oxooxetan-3-yl]biphenyl-4-carboxamide [Pseudomonas aeruginosa]; N-[(3S)-2-oxooxetan-3-yl]naphthalene-2-carboxamide [Pseudomonas aeruginosa]; N-[(benzyloxy)carbonyl]-D-serine (weak inhibition) [Pseudomonas aeruginosa]; N-[(benzyloxy)carbonyl]-L-serine (weak inhibition) [Pseudomonas aeruginosa]; phenyl 6-[[(3S)-2-oxooxetan-3-yl]carbamoyl]naphthalene-2-carboxylate [Pseudomonas aeruginosa]
IC50: 0.000115 mM for N-[(3S)-2-oxooxetan-3-yl]biphenyl-4-carboxamide (pH 5.0, 37°C, recombinant enzyme) [Pseudomonas aeruginosa]; 0.000127 mM for (2S,3R)-2-methyl-4-oxo-3-oxetanylcarbamic acid 5-phenylpentyl ester (pH 5.0, 37°C, recombinant enzyme) [Pseudomonas aeruginosa]; 0.00019 mM for (2S,3S)-allo-2-methyl-4-oxo-3-oxetanylcarbamic acid tert-butyl ester (pH 5.0, 37°C, recombinant enzyme) [Pseudomonas aeruginosa]; 0.00022 mM for (2S,3R)-2-methyl-4-oxo-3-oxetanylcarbamic acid tert-butyl ester (pH 5.0, 37°C, recombinant enzyme) [Pseudomonas aeruginosa]; 0.0005 mM for (R)-(2-oxo-3-oxetanyl)carbamic acid tert-butyl ester (pH 5.0, 37°C, recombinant enzyme) [Pseudomonas aeruginosa]; 0.00058 mM for (S)-(2-oxo-3-oxetanyl)carbamic acid tert-butyl ester (pH 5.0, 37°C, recombinant enzyme) [Pseudomonas aeruginosa]; 0.0007 mM for (R)-2-oxo-3-oxetanylcarbamic acid benzyl ester (pH 5.0, 37°C, recombinant enzyme) [Pseudomonas aeruginosa]; 0.001 mM for (2S,3R)-2-methyl-4-oxo-3-oxetanylcarbamic acid benzyl ester (pH 5.0, 37°C, recombinant enzyme) [Pseudomonas aeruginosa]; 0.00296 mM for (S)-2-oxo-3-oxetanylcarbamic acid benzyl ester (pH 5.0, 37°C, recombinant enzyme) [Pseudomonas aeruginosa]; 0.0049 mM for (2R,3R)-allo-2-methyl-4-oxo-3-oxetanylcarbamic acid tert-butyl ester (pH 5.0, 37°C, recombinant enzyme) [Pseudomonas aeruginosa]; 0.015 mM for (S)-1-methyl-3-(2-oxo-3-oxetanyl)urea (pH 5.0, 37°C, recombinant enzyme) [Pseudomonas aeruginosa]; 0.0492 mM for (R)-1-methyl-3-(2-oxo-3-oxetanyl)urea (pH 5.0, 37°C, recombinant enzyme) [Pseudomonas aeruginosa]; 0.08 mM for (2R,3S)-2-methyl-4-oxo-3-oxetanylcarbamic acid tert-butyl ester (pH 5.0, 37°C, recombinant enzyme) [Pseudomonas aeruginosa]; 0.1 mM for N-[(benzyloxy)carbonyl]-L-serine (pH 5.0, 37°C, recombinant enzyme) [Pseudomonas aeruginosa]; 0.1 mM for N-[(benzyloxy)carbonyl]-D-serine (pH 5.0, 37°C, recombinant enzyme) [Pseudomonas aeruginosa]; 0.1 mM for cyclobutylcarbamic acid benzyl ester (pH 5.0, 37°C, recombinant enzyme) [Pseudomonas aeruginosa]; 0.1 mM for (R,S)-2-oxocyclobutylcarbamic acid benzyl ester (pH 5.0, 37°C, recombinant enzyme) [Pseudomonas aeruginosa]; 0.1 mM for (2R,3S)-2-methyl-4-oxo-3-oxetanylcarbamic acid benzyl ester (pH 5.0, 37°C, recombinant enzyme) [Pseudomonas aeruginosa]
Cloning: gene amiE, expression in Escherichia coli strain JM109 using plasmid pKK, production method evaluation and optimization, expression of amidase in soluble form and in aggregates in insoluble fractions, overview [Pseudomonas aeruginosa]
Renaturation: solubilization of amidase aggregates in insoluble fractions with up to 1.5 M, of solubilizing agent such as L-arginine or GdnHCl, followed by washing, centrifugation and dilution [Pseudomonas aeruginosa]

dAbusco, A.S.; Ammendola, S.; Scandurra, R.; Politi, L. Molecular and biochemical characterization of the recombinant amidase from hyperthermophilic archaeon Sulfolobus solfataricus (2001), Extremophiles, 5, 183-192.
Organisms: Saccharolobus solfataricus, Saccharolobus solfataricus MT4
Protein: SSO2122 (P95896) [Saccharolobus solfataricus, Saccharolobus solfataricus MT4]
Substrates and products: (S)-2-phenylpropionamide + H2O -> (S)-2-phenylpropionate + NH3 (no activity with (R)-2-phenylpropionamide) [Saccharolobus solfataricus]; 2-aminobenzamide + H2O -> 2-aminobenzoic acid + NH3 [Saccharolobus solfataricus]; 2-hydroxybenzamide + H2O -> 2-hydroxybenzoic acid + NH3 [Saccharolobus solfataricus]; 2-thiophenecarboxamide + H2O -> 2-thiophenecarboxylate + NH3 [Saccharolobus solfataricus]; 2-toluamide + H2O -> 2-toluic acid + NH3 [Saccharolobus solfataricus]; 3-indolacetamide + H2O -> 3-indolacetate + NH3 [Saccharolobus solfataricus]; 3-phenylpropionamide + H2O -> 3-phenylpropionate + NH3 [Saccharolobus solfataricus]; 3-toluamide + H2O -> 3-toluic acid + NH3 [Saccharolobus solfataricus]; 4-aminobenzamide + H2O -> 4-aminobenzoic acid + NH3 [Saccharolobus solfataricus]; 4-hydroxybenzamide + H2O -> 4-hydroxybenzoic acid + NH3 [Saccharolobus solfataricus]; 4-methylbenzamide + H2O -> 4-methylbenzoic acid + NH3 (best aromatic substrate) [Saccharolobus solfataricus]; 4-toluamide + H2O -> 4-toluic acid + NH3 [Saccharolobus solfataricus]; acetamide + H2O -> acetate + NH3 [Saccharolobus solfataricus]; acrylamide + H2O -> acrylate + NH3 [Saccharolobus solfataricus]; anthranilamide + H2O -> anthranilate + NH3 [Saccharolobus solfataricus]; benzamide + H2O -> benzoate + NH3 [Saccharolobus solfataricus]; butyramide + H2O -> butyrate + NH3 [Saccharolobus solfataricus]; cyclohexanamide + H2O -> cyclohexanoate + NH3 [Saccharolobus solfataricus]; hexanamide + H2O -> hexanoate + NH3 [Saccharolobus solfataricus]; isobutyramide + H2O -> isobutyrate + NH3 (best aliphatic substrate) [Saccharolobus solfataricus, Saccharolobus solfataricus MT4]; isonicotinamide + H2O -> isonicotinic acid + NH3 [Saccharolobus solfataricus]; L-asparagine + H2O -> L-aspartate + NH3 [Saccharolobus solfataricus, Saccharolobus solfataricus MT4]; L-glutamine + H2O -> L-glutamate + NH3 [Saccharolobus solfataricus, Saccharolobus solfataricus MT4]; L-prolinamide + H2O -> L-proline + NH3 [Saccharolobus solfataricus]; lactamide + H2O -> lactate + NH3 [Saccharolobus solfataricus]; methacrylamide + H2O -> methacrylate + NH3 [Saccharolobus solfataricus]; the enzyme transfers the acyl group also to hydroxylamine and hydrazine [Saccharolobus solfataricus, Saccharolobus solfataricus MT4]; nicotinamide + H2O -> nicotinic acid + NH3 [Saccharolobus solfataricus]; pentanamide + H2O -> pentanoate + NH3 [Saccharolobus solfataricus, Saccharolobus solfataricus MT4]; picolinamide + H2O -> picolinate + NH3 [Saccharolobus solfataricus]; propionamide + H2O -> propionate + NH3 [Saccharolobus solfataricus]; pyrazinamide + H2O -> pyrazinoic acid + NH3 [Saccharolobus solfataricus]; salicylamide + H2O -> salicylate + NH3 [Saccharolobus solfataricus]
Metals and ions: Co2+ (1 mM, about 20% activation) [Saccharolobus solfataricus]; Fe3+ (1 mM, about 20% activation) [Saccharolobus solfataricus]; no effect: Cu2+, Mn2+, and Ca2+ [Saccharolobus solfataricus]; V2+ (1 mM, about 20% activation) [Saccharolobus solfataricus]
KM: 0.3 mM for nicotinamide (pH 7.5, 70°C) [Saccharolobus solfataricus]; 0.3 mM for Benzamide (pH 7.5, 70°C) [Saccharolobus solfataricus]; 0.3 mM for cyclomaltohexaose (pH 7.5, 70°C) [Saccharolobus solfataricus]; 0.3 mM for 2-toluamide (pH 7.5, 70°C) [Saccharolobus solfataricus]; 0.3 mM for 4-Aminobenzamide (pH 7.5, 70°C) [Saccharolobus solfataricus]; 0.3 mM for 2-Aminobenzamide (pH 7.5, 70°C) [Saccharolobus solfataricus]; 0.4 mM for 2-hydroxybenzamide (pH 7.5, 70°C) [Saccharolobus solfataricus]; 0.8 mM for Isonicotinamide (pH 7.5, 70°C) [Saccharolobus solfataricus]; 0.9 mM for 3-indolacetamide (pH 7.5, 70°C) [Saccharolobus solfataricus]; 1 mM for Isobutyramide (pH 7.5, 70°C) [Saccharolobus solfataricus]; 1.2 mM for butyramide (pH 7.5, 70°C) [Saccharolobus solfataricus]; 1.2 mM for methacrylamide (pH 7.5, 70°C) [Saccharolobus solfataricus]; 1.3 mM for Propionamide (pH 7.5, 70°C) [Saccharolobus solfataricus]; 1.3 mM for Pentanamide (pH 7.5, 70°C) [Saccharolobus solfataricus]; 1.5 mM for 4-hydroxybenzamide (pH 7.5, 70°C) [Saccharolobus solfataricus]; 2.5 mM for picolinamide (pH 7.5, 70°C) [Saccharolobus solfataricus]; 3 mM for Acrylamide (pH 7.5, 70°C) [Saccharolobus solfataricus]; 3 mM for lactamide (pH 7.5, 70°C) [Saccharolobus solfataricus]; 3.6 mM for acetamide (pH 7.5, 70°C) [Saccharolobus solfataricus]; 4 mM for 3-phenylpropionamide (pH 7.5, 70°C) [Saccharolobus solfataricus]; 5 mM for cyclohexanamide (pH 7.5, 70°C) [Saccharolobus solfataricus]; 5.8 mM for hexanamide (pH 7.5, 70°C) [Saccharolobus solfataricus]; 6.7 mM for L-prolinamide (pH 7.5, 70°C) [Saccharolobus solfataricus]
kcat: 0.3 s-1 for 2-toluamide (pH 7.5, 70°C) [Saccharolobus solfataricus]; 0.8 s-1 for 4-Aminobenzamide (pH 7.5, 70°C) [Saccharolobus solfataricus]; 0.9 s-1 for 2-Aminobenzamide (pH 7.5, 70°C) [Saccharolobus solfataricus]; 1.1 s-1 for 4-hydroxybenzamide (pH 7.5, 70°C) [Saccharolobus solfataricus]; 1.3 s-1 for 2-hydroxybenzamide (pH 7.5, 70°C) [Saccharolobus solfataricus]; 1.6 s-1 for nicotinamide (pH 7.5, 70°C) [Saccharolobus solfataricus]; 1.6 s-1 for acetamide (pH 7.5, 70°C) [Saccharolobus solfataricus]; 1.6 s-1 for Isonicotinamide (pH 7.5, 70°C) [Saccharolobus solfataricus]; 1.8 s-1 for picolinamide (pH 7.5, 70°C) [Saccharolobus solfataricus]; 1.8 s-1 for 3-indolacetamide (pH 7.5, 70°C) [Saccharolobus solfataricus]; 2.9 s-1 for methacrylamide (pH 7.5, 70°C) [Saccharolobus solfataricus]; 3.1 s-1 for L-prolinamide (pH 7.5, 70°C) [Saccharolobus solfataricus]; 3.2 s-1 for Propionamide (pH 7.5, 70°C) [Saccharolobus solfataricus]; 5.3 s-1 for hexanamide (pH 7.5, 70°C) [Saccharolobus solfataricus]; 6.4 s-1 for Benzamide (pH 7.5, 70°C) [Saccharolobus solfataricus]; 7.1 s-1 for 3-phenylpropionamide (pH 7.5, 70°C) [Saccharolobus solfataricus]; 7.3 s-1 for 4-toluamide (pH 7.5, 70°C) [Saccharolobus solfataricus]; 8.3 s-1 for Acrylamide (pH 7.5, 70°C) [Saccharolobus solfataricus]; 9.9 s-1 for butyramide (pH 7.5, 70°C) [Saccharolobus solfataricus]; 10.7 s-1 for lactamide (pH 7.5, 70°C) [Saccharolobus solfataricus]; 16.3 s-1 for cyclohexanamide (pH 7.5, 70°C) [Saccharolobus solfataricus]; 20.5 s-1 for Pentanamide (pH 7.5, 70°C) [Saccharolobus solfataricus]; 21.9 s-1 for Isobutyramide (pH 7.5, 70°C) [Saccharolobus solfataricus]
kcat/KM: 0.27 mM-1 s-1 for 4-Aminobenzamide (pH 7.5, 70°C) [Saccharolobus solfataricus]; 0.3 mM-1 s-1 for 2-Aminobenzamide (pH 7.5, 70°C) [Saccharolobus solfataricus]; 0.44 mM-1 s-1 for acetamide (pH 7.5, 70°C) [Saccharolobus solfataricus]; 0.46 mM-1 s-1 for L-prolinamide (pH 7.5, 70°C) [Saccharolobus solfataricus]; 0.72 mM-1 s-1 for picolinamide (pH 7.5, 70°C) [Saccharolobus solfataricus]; 0.73 mM-1 s-1 for 4-hydroxybenzamide (pH 7.5, 70°C) [Saccharolobus solfataricus]; 0.75 mM-1 s-1 for 2-toluamide (pH 7.5, 70°C) [Saccharolobus solfataricus]; 0.91 mM-1 s-1 for hexanamide (pH 7.5, 70°C) [Saccharolobus solfataricus]; 1.8 mM-1 s-1 for 3-phenylpropionamide (pH 7.5, 70°C) [Saccharolobus solfataricus]; 2 mM-1 s-1 for Isonicotinamide (pH 7.5, 70°C) [Saccharolobus solfataricus]; 2 mM-1 s-1 for 3-indolacetamide (pH 7.5, 70°C) [Saccharolobus solfataricus]; 2.4 mM-1 s-1 for methacrylamide (pH 7.5, 70°C) [Saccharolobus solfataricus]; 2.46 mM-1 s-1 for Propionamide (pH 7.5, 70°C) [Saccharolobus solfataricus]; 2.8 mM-1 s-1 for Acrylamide (pH 7.5, 70°C) [Saccharolobus solfataricus]; 3.3 mM-1 s-1 for 2-hydroxybenzamide (pH 7.5, 70°C) [Saccharolobus solfataricus]; 3.3 mM-1 s-1 for cyclohexanamide (pH 7.5, 70°C) [Saccharolobus solfataricus]; 3.57 mM-1 s-1 for lactamide (pH 7.5, 70°C) [Saccharolobus solfataricus]; 5.3 mM-1 s-1 for nicotinamide (pH 7.5, 70°C) [Saccharolobus solfataricus]; 8.25 mM-1 s-1 for butyramide (pH 7.5, 70°C) [Saccharolobus solfataricus]; 15.7 mM-1 s-1 for Pentanamide (pH 7.5, 70°C) [Saccharolobus solfataricus]; 21.3 mM-1 s-1 for Benzamide (pH 7.5, 70°C) [Saccharolobus solfataricus]; 21.9 mM-1 s-1 for Isobutyramide (pH 7.5, 70°C) [Saccharolobus solfataricus]; 24.3 mM-1 s-1 for cyclomaltohexaose (pH 7.5, 70°C) [Saccharolobus solfataricus]
Subunits: x * 55000, SDS-PAGE [Saccharolobus solfataricus]; x * 55784, calculated from sequence [Saccharolobus solfataricus]
Molecular weight: 55000 Da (x * 55000, SDS-PAGE) [Saccharolobus solfataricus]; 55784 Da (x * 55784, calculated from sequence) [Saccharolobus solfataricus]
pH optimum: 7.5 [Saccharolobus solfataricus]
pH range: 4-9.5 (pH 4: about 50% of maximal activity, pH 9.5: about 50% of maximal activity) [Saccharolobus solfataricus]
Temperature optimum: 70 °C (assay at) [Saccharolobus solfataricus]; 95 °C [Saccharolobus solfataricus]
Temperature range: 75-95 °C (75°C: about 50% of maximal activity, 95°C: maximal activity, 100°C: less than 10% of activity) [Saccharolobus solfataricus]
pI: 5.94 (protein without His-tag tail calculated from amino acid composition) [Saccharolobus solfataricus]; 6.05 (protein with His-tag tail calculated from amino acid composition) [Saccharolobus solfataricus]
Thermal stability: 70 °C (activity is constant for more than 72 h) [Saccharolobus solfataricus]; 80 °C (half-life: 25 h) [Saccharolobus solfataricus]; 90 °C (half-life: 0.5 h) [Saccharolobus solfataricus]
Storage: the enzyme may be stored at room temperature in the presence of 0.04% NaN3 for 1 year without any loss of activity [Saccharolobus solfataricus]
Cloning: overexpression in Escherichia coli as a fusion protein with an N-terminus six-histidine-residue affinity tag [Saccharolobus solfataricus]

Duranti, A.; Tontini, A.; Antonietti, F.; Vacondio, F.; Fioni, A.; Silva, C.; Lodola, A.; Rivara, S.; Solorzano, C.; Piomelli, D.; Tarzia, G.; Mor, M. N-(2-Oxo-3-oxetanyl)carbamic acid esters as N-acylethanolamine acid amidase inhibitors: synthesis and structure-activity and structure-property relationships (2012), J. Med. Chem., 55, 4824-4836.
Organisms: Rattus norvegicus
Inhibitors (-): (2R,3R)-allo-2-methyl-4-oxo-3-oxetanylcarbamic acid tert-butyl ester; (2R,3S)-2-methyl-4-oxo-3-oxetanylcarbamic acid benzyl ester; (2R,3S)-2-methyl-4-oxo-3-oxetanylcarbamic acid tert-butyl ester; (2S,3R)-2-methyl-4-oxo-3-oxetanylcarbamic acid 5-phenylpentyl ester (potent inhibitor, rapidly cleaved in plasma); (2S,3R)-2-methyl-4-oxo-3-oxetanylcarbamic acid benzyl ester; (2S,3R)-2-methyl-4-oxo-3-oxetanylcarbamic acid tert-butyl ester; (2S,3S)-allo-2-methyl-4-oxo-3-oxetanylcarbamic acid tert-butyl ester; (R)-(2-oxo-3-oxetanyl)carbamic acid tert-butyl ester; (R)-1-methyl-3-(2-oxo-3-oxetanyl)urea; (R)-2-oxo-3-oxetanylcarbamic acid benzyl ester; (R,S)-2-oxocyclobutylcarbamic acid benzyl ester (weak inhibition); (S)-(2-oxo-3-oxetanyl)carbamic acid tert-butyl ester; (S)-1-methyl-3-(2-oxo-3-oxetanyl)urea; (S)-2-oxo-3-oxetanylcarbamic acid benzyl ester; 3-(4-phenylbutyl)oxetan-2-one; 6-(benzyloxy)-N-[(3S)-2-oxooxetan-3-yl]naphthalene-2-carboxamide; 6-methoxy-N-[(3S)-2-oxooxetan-3-yl]naphthalene-2-carboxamide; cyclobutylcarbamic acid benzyl ester (weak inhibition); ethyl 6-[[(3S)-2-oxooxetan-3-yl]carbamoyl]naphthalene-2-carboxylate; heptadecanoic acid; N-(2-oxo-3-oxetanyl)carbamic acid esters as N-acylethanolamine acid amidase inhibitors, synthesis and structure-activity and structure-property relationships, overview. The beta-lactone ring is responsible for inhibition and and low compound stability. The compounds inhibit NAAA with a rapid, noncompetitive, and reversible mechanism, consistent with the acylation of the catalytic Cys131; N-[(3S)-2-oxooxetan-3-yl]biphenyl-4-carboxamide; N-[(3S)-2-oxooxetan-3-yl]naphthalene-2-carboxamide; N-[(benzyloxy)carbonyl]-D-serine (weak inhibition); N-[(benzyloxy)carbonyl]-L-serine (weak inhibition); phenyl 6-[[(3S)-2-oxooxetan-3-yl]carbamoyl]naphthalene-2-carboxylate
IC50: 0.000115 mM for N-[(3S)-2-oxooxetan-3-yl]biphenyl-4-carboxamide (pH 5.0, 37°C, recombinant enzyme); 0.000127 mM for (2S,3R)-2-methyl-4-oxo-3-oxetanylcarbamic acid 5-phenylpentyl ester (pH 5.0, 37°C, recombinant enzyme); 0.00019 mM for (2S,3S)-allo-2-methyl-4-oxo-3-oxetanylcarbamic acid tert-butyl ester (pH 5.0, 37°C, recombinant enzyme); 0.00022 mM for (2S,3R)-2-methyl-4-oxo-3-oxetanylcarbamic acid tert-butyl ester (pH 5.0, 37°C, recombinant enzyme); 0.0005 mM for (R)-(2-oxo-3-oxetanyl)carbamic acid tert-butyl ester (pH 5.0, 37°C, recombinant enzyme); 0.00058 mM for (S)-(2-oxo-3-oxetanyl)carbamic acid tert-butyl ester (pH 5.0, 37°C, recombinant enzyme); 0.0007 mM for (R)-2-oxo-3-oxetanylcarbamic acid benzyl ester (pH 5.0, 37°C, recombinant enzyme); 0.001 mM for (2S,3R)-2-methyl-4-oxo-3-oxetanylcarbamic acid benzyl ester (pH 5.0, 37°C, recombinant enzyme); 0.00296 mM for (S)-2-oxo-3-oxetanylcarbamic acid benzyl ester (pH 5.0, 37°C, recombinant enzyme); 0.0049 mM for (2R,3R)-allo-2-methyl-4-oxo-3-oxetanylcarbamic acid tert-butyl ester (pH 5.0, 37°C, recombinant enzyme); 0.015 mM for (S)-1-methyl-3-(2-oxo-3-oxetanyl)urea (pH 5.0, 37°C, recombinant enzyme); 0.0492 mM for (R)-1-methyl-3-(2-oxo-3-oxetanyl)urea (pH 5.0, 37°C, recombinant enzyme); 0.08 mM for (2R,3S)-2-methyl-4-oxo-3-oxetanylcarbamic acid tert-butyl ester (pH 5.0, 37°C, recombinant enzyme); 0.1 mM for N-[(benzyloxy)carbonyl]-L-serine (pH 5.0, 37°C, recombinant enzyme); 0.1 mM for N-[(benzyloxy)carbonyl]-D-serine (pH 5.0, 37°C, recombinant enzyme); 0.1 mM for cyclobutylcarbamic acid benzyl ester (pH 5.0, 37°C, recombinant enzyme); 0.1 mM for (R,S)-2-oxocyclobutylcarbamic acid benzyl ester (pH 5.0, 37°C, recombinant enzyme); 0.1 mM for (2R,3S)-2-methyl-4-oxo-3-oxetanylcarbamic acid benzyl ester (pH 5.0, 37°C, recombinant enzyme)
pH optimum: 5 (assay at)
Temperature optimum: 37 °C (assay at)
Names used: N-acylethanolamine acid amidase; NAAA

D'Abusco, A.S.; Casadio, R.; Tasco, G.; Giangiacomo, L.; Giartosio, A.; Calamia, V.; Di Marco, S.; Chiaraluce, R.; Consalvi, V.; Scandurra, R.; Politi, L. Oligomerization of Sulfolobus solfataricus signature amidase is promoted by acidic pH and high temperature (2005), Archaea, 1, 411-423.
Organisms: Saccharolobus solfataricus, Saccharolobus solfataricus P2
Protein: SSO2122 (P95896) [Saccharolobus solfataricus, Saccharolobus solfataricus P2]
Substrates and products: 2-toluamide + H2O -> 2-toluic acid + NH3 [Saccharolobus solfataricus]; 3-phenylpropionamide + H2O -> 3-phenylpropionate + NH3 [Saccharolobus solfataricus]; 4-hydroxybenzamide + H2O -> 4-hydroxybenzoate + NH3 [Saccharolobus solfataricus]; 4-methylbenzamide + H2O -> 4-methylbenzoic acid + NH3 [Saccharolobus solfataricus]; 4-nitrobenzamide + H2O -> 4-nitrobenzoate + NH3 [Saccharolobus solfataricus]; 4-toluamide + H2O -> 4-toluic acid + NH3 [Saccharolobus solfataricus]; acetamide + H2O -> acetic acid + NH3 [Saccharolobus solfataricus, Saccharolobus solfataricus P2]; benzamide + H2O -> benzoate + NH3 [Saccharolobus solfataricus]; butyramide + H2O -> butyrate + NH3 [Saccharolobus solfataricus, Saccharolobus solfataricus P2]; hexanamide + H2O -> hexanoate + NH3 [Saccharolobus solfataricus]; indole-3-acetamide + H2O -> indole-3-acetate + NH3 [Saccharolobus solfataricus]; isobutyramide + H2O -> isobutyrate + NH3 [Saccharolobus solfataricus, Saccharolobus solfataricus P2]; methacrylamide + H2O -> methacrylate + NH3 [Saccharolobus solfataricus]; nicotinamide + H2O -> nicotinic acid + NH3 [Saccharolobus solfataricus]; pentanamide + H2O -> pentanoate + NH3 [Saccharolobus solfataricus, Saccharolobus solfataricus P2]; propionamide + H2O -> propionic acid + NH3 [Saccharolobus solfataricus, Saccharolobus solfataricus P2]
KM: 0.1 mM for 4-hydroxybenzamide (pH 5.0, 70°C, wild-type enzyme) [Saccharolobus solfataricus]; 0.1 mM for 2-toluamide (pH 5.0, 70°C, wild-type enzyme) [Saccharolobus solfataricus]; 0.1 mM for 4-hydroxybenzamide (pH 5.0, 70°C, mutant enzyme Y41C) [Saccharolobus solfataricus]; 0.2 mM for cyclomaltohexaose (pH 5.0, 70°C, wild-type enzyme) [Saccharolobus solfataricus]; 0.2 mM for 4-nitrobenzamide (pH 5.0, 70°C, wild-type enzyme) [Saccharolobus solfataricus]; 0.2 mM for 2-toluamide (pH 5.0, 70°C, mutant enzyme Y41C) [Saccharolobus solfataricus]; 0.3 mM for metacrylamide (pH 5.0, 70°C, wild-type enzyme) [Saccharolobus solfataricus]; 0.3 mM for cyclomaltohexaose (pH 5.0, 70°C, mutant enzyme Y41C) [Saccharolobus solfataricus]; 0.3 mM for 4-nitrobenzamide (pH 5.0, 70°C, mutant enzyme Y41C) [Saccharolobus solfataricus]; 0.4 mM for nicotinamide (pH 5.0, 70°C, mutant enzyme Y41C) [Saccharolobus solfataricus]; 0.5 mM for metacrylamide (pH 5.0, 70°C, mutant enzyme Y41C) [Saccharolobus solfataricus]; 0.6 mM for Benzamide (pH 5.0, 70°C, mutant enzyme Y41C) [Saccharolobus solfataricus]; 0.8 mM for indol-3-acetamide (pH 5.0, 70°C, wild-type enzyme) [Saccharolobus solfataricus]; 0.8 mM for indol-3-acetamide (pH 5.0, 70°C, mutant enzyme Y41C) [Saccharolobus solfataricus]; 0.9 mM for Benzamide (pH 5.0, 70°C, wild-type enzyme) [Saccharolobus solfataricus]; 1.5 mM for nicotinamide (pH 5.0, 70°C, wild-type enzyme) [Saccharolobus solfataricus]; 1.5 mM for Pentanamide (pH 5.0, 70°C, mutant enzyme Y41C) [Saccharolobus solfataricus]; 2.5 mM for Pentanamide (pH 5.0, 70°C, wild-type enzyme) [Saccharolobus solfataricus]; 2.5 mM for 3-phenylpropionamide (pH 5.0, 70°C, mutant enzyme Y41C) [Saccharolobus solfataricus]; 3 mM for 3-phenylpropionamide (pH 5.0, 70°C, wild-type enzyme) [Saccharolobus solfataricus]; 3.2 mM for butyramide (pH 5.0, 70°C, mutant enzyme Y41C) [Saccharolobus solfataricus]; 4.5 mM for hexanamide (pH 5.0, 70°C, wild-type enzyme) [Saccharolobus solfataricus]; 4.5 mM for hexanamide (pH 5.0, 70°C, mutant enzyme Y41C) [Saccharolobus solfataricus]; 6.5 mM for Isobutyramide (pH 5.0, 70°C, mutant enzyme Y41C) [Saccharolobus solfataricus]; 7 mM for Isobutyramide (pH 5.0, 70°C, wild-type enzyme) [Saccharolobus solfataricus]; 10 mM for Propionamide (pH 5.0, 70°C, wild-type enzyme) [Saccharolobus solfataricus]; 10 mM for Propionamide (pH 5.0, 70°C, mutant enzyme Y41C) [Saccharolobus solfataricus]; 14 mM for butyramide (pH 5.0, 70°C, wild-type enzyme) [Saccharolobus solfataricus]; 22 mM for acetamide (pH 5.0, 70°C, wild-type enzyme) [Saccharolobus solfataricus]; 37 mM for acetamide (pH 5.0, 70°C, mutant enzyme Y41C) [Saccharolobus solfataricus]
kcat: 0.4 s-1 for 2-toluamide (pH 5.0, 70°C, wild-type enzyme) [Saccharolobus solfataricus]; 0.8 s-1 for 4-nitrobenzamide (pH 5.0, 70°C, wild-type enzyme) [Saccharolobus solfataricus]; 0.8 s-1 for 2-toluamide (pH 5.0, 70°C, mutant enzyme Y41C) [Saccharolobus solfataricus]; 1.2 s-1 for indol-3-acetamide (pH 5.0, 70°C, mutant enzyme Y41C) [Saccharolobus solfataricus]; 1.9 s-1 for 4-hydroxybenzamide (pH 5.0, 70°C, wild-type enzyme) [Saccharolobus solfataricus]; 2.1 s-1 for 4-hydroxybenzamide (pH 5.0, 70°C, mutant enzyme Y41C) [Saccharolobus solfataricus]; 2.2 s-1 for indol-3-acetamide (pH 5.0, 70°C, wild-type enzyme) [Saccharolobus solfataricus]; 2.2 s-1 for nicotinamide (pH 5.0, 70°C, mutant enzyme Y41C) [Saccharolobus solfataricus]; 2.5 s-1 for 4-nitrobenzamide (pH 5.0, 70°C, mutant enzyme Y41C) [Saccharolobus solfataricus]; 3 s-1 for metacrylamide (pH 5.0, 70°C, mutant enzyme Y41C) [Saccharolobus solfataricus]; 4.8 s-1 for metacrylamide (pH 5.0, 70°C, wild-type enzyme) [Saccharolobus solfataricus]; 6.4 s-1 for nicotinamide (pH 5.0, 70°C, wild-type enzyme) [Saccharolobus solfataricus]; 6.7 s-1 for Benzamide (pH 5.0, 70°C, wild-type enzyme) [Saccharolobus solfataricus]; 7.2 s-1 for Benzamide (pH 5.0, 70°C, mutant enzyme Y41C) [Saccharolobus solfataricus]; 12.2 s-1 for 4-toluamide (wild type enzyme) [Saccharolobus solfataricus]; 12.2 s-1 for 4-toluamide (pH 5.0, 70°C, wild-type enzyme) [Saccharolobus solfataricus]; 14.2 s-1 for 4-toluamide (pH 5.0, 70°C, mutant enzyme Y41C) [Saccharolobus solfataricus]; 14.2 s-1 for 4-toluamide (mutant enzyme Y41C) [Saccharolobus solfataricus]; 15.3 s-1 for 3-phenylpropionamide (pH 5.0, 70°C, wild-type enzyme) [Saccharolobus solfataricus]; 17.5 s-1 for butyramide (pH 5.0, 70°C, mutant enzyme Y41C) [Saccharolobus solfataricus]; 18 s-1 for 3-phenylpropionamide (pH 5.0, 70°C, mutant enzyme Y41C) [Saccharolobus solfataricus]; 19.5 s-1 for hexanamide (pH 5.0, 70°C, wild-type enzyme) [Saccharolobus solfataricus]; 21.6 s-1 for hexanamide (pH 5.0, 70°C, mutant enzyme Y41C) [Saccharolobus solfataricus]; 26.8 s-1 for Pentanamide (pH 5.0, 70°C, wild-type enzyme) [Saccharolobus solfataricus]; 28.6 s-1 for Pentanamide (pH 5.0, 70°C, mutant enzyme Y41C) [Saccharolobus solfataricus]; 28.9 s-1 for acetamide (pH 5.0, 70°C, wild-type enzyme) [Saccharolobus solfataricus]; 30.1 s-1 for acetamide (pH 5.0, 70°C, mutant enzyme Y41C) [Saccharolobus solfataricus]; 34.3 s-1 for butyramide (pH 5.0, 70°C, wild-type enzyme) [Saccharolobus solfataricus]; 48.9 s-1 for Isobutyramide (pH 5.0, 70°C, wild-type enzyme) [Saccharolobus solfataricus]; 58.4 s-1 for Isobutyramide (pH 5.0, 70°C, mutant enzyme Y41C) [Saccharolobus solfataricus]; 82.9 s-1 for Propionamide (pH 5.0, 70°C, wild-type enzyme) [Saccharolobus solfataricus]; 99.4 s-1 for Propionamide (pH 5.0, 70°C, mutant enzyme Y41C) [Saccharolobus solfataricus]
kcat/KM: 0.81 mM-1 s-1 for acetamide (pH 5.0, 70°C, mutant enzyme Y41C) [Saccharolobus solfataricus]; 1.31 mM-1 s-1 for acetamide (pH 5.0, 70°C, wild-type enzyme) [Saccharolobus solfataricus]; 1.5 mM-1 s-1 for indol-3-acetamide (pH 5.0, 70°C, mutant enzyme Y41C) [Saccharolobus solfataricus]; 2.45 mM-1 s-1 for butyramide (pH 5.0, 70°C, wild-type enzyme) [Saccharolobus solfataricus]; 2.75 mM-1 s-1 for indol-3-acetamide (pH 5.0, 70°C, wild-type enzyme) [Saccharolobus solfataricus]; 4 mM-1 s-1 for 2-toluamide (pH 5.0, 70°C, wild-type enzyme) [Saccharolobus solfataricus]; 4 mM-1 s-1 for 4-nitrobenzamide (pH 5.0, 70°C, wild-type enzyme) [Saccharolobus solfataricus]; 4 mM-1 s-1 for 2-toluamide (pH 5.0, 70°C, mutant enzyme Y41C) [Saccharolobus solfataricus]; 4.26 mM-1 s-1 for nicotinamide (pH 5.0, 70°C, wild-type enzyme) [Saccharolobus solfataricus]; 4.33 mM-1 s-1 for hexanamide (pH 5.0, 70°C, wild-type enzyme) [Saccharolobus solfataricus]; 4.8 mM-1 s-1 for hexanamide (pH 5.0, 70°C, mutant enzyme Y41C) [Saccharolobus solfataricus]; 5.1 mM-1 s-1 for 3-phenylpropionamide (pH 5.0, 70°C, wild-type enzyme) [Saccharolobus solfataricus]; 5.47 mM-1 s-1 for butyramide (pH 5.0, 70°C, mutant enzyme Y41C) [Saccharolobus solfataricus]; 5.5 mM-1 s-1 for nicotinamide (pH 5.0, 70°C, mutant enzyme Y41C) [Saccharolobus solfataricus]; 6 mM-1 s-1 for metacrylamide (pH 5.0, 70°C, mutant enzyme Y41C) [Saccharolobus solfataricus]; 6.99 mM-1 s-1 for Isobutyramide (pH 5.0, 70°C, wild-type enzyme) [Saccharolobus solfataricus]; 7.2 mM-1 s-1 for 3-phenylpropionamide (pH 5.0, 70°C, mutant enzyme Y41C) [Saccharolobus solfataricus]; 7.44 mM-1 s-1 for Benzamide (pH 5.0, 70°C, wild-type enzyme) [Saccharolobus solfataricus]; 8.29 mM-1 s-1 for Propionamide (pH 5.0, 70°C, wild-type enzyme) [Saccharolobus solfataricus]; 8.33 mM-1 s-1 for 4-nitrobenzamide (pH 5.0, 70°C, mutant enzyme Y41C) [Saccharolobus solfataricus]; 8.98 mM-1 s-1 for Isobutyramide (pH 5.0, 70°C, mutant enzyme Y41C) [Saccharolobus solfataricus]; 9.94 mM-1 s-1 for Propionamide (pH 5.0, 70°C, mutant enzyme Y41C) [Saccharolobus solfataricus]; 10.7 mM-1 s-1 for Pentanamide (pH 5.0, 70°C, wild-type enzyme) [Saccharolobus solfataricus]; 12 mM-1 s-1 for Benzamide (pH 5.0, 70°C, mutant enzyme Y41C) [Saccharolobus solfataricus]; 16 mM-1 s-1 for metacrylamide (pH 5.0, 70°C, wild-type enzyme) [Saccharolobus solfataricus]; 19 mM-1 s-1 for 4-hydroxybenzamide (pH 5.0, 70°C, wild-type enzyme) [Saccharolobus solfataricus]; 19 mM-1 s-1 for Pentanamide (pH 5.0, 70°C, mutant enzyme Y41C) [Saccharolobus solfataricus]; 21 mM-1 s-1 for 4-hydroxybenzamide (pH 5.0, 70°C, mutant enzyme Y41C) [Saccharolobus solfataricus]; 47.3 mM-1 s-1 for cyclomaltohexaose (pH 5.0, 70°C, mutant enzyme Y41C) [Saccharolobus solfataricus]; 61 mM-1 s-1 for cyclomaltohexaose (pH 5.0, 70°C, wild-type enzyme) [Saccharolobus solfataricus]
Variants: Y41C (no structural modifications in the Y41C mutant, the pH-spectrum is slightly increased) [Saccharolobus solfataricus]
Subunits: x * 55784, calculated from amino acid sequence [Saccharolobus solfataricus]
Molecular weight: 55784 Da (x * 55784, calculated from amino acid sequence) [Saccharolobus solfataricus]; 83000 Da (dimeric enzyme form, gel filtration) [Saccharolobus solfataricus]; 400000 Da (octameric enzyme form, gel filtration) [Saccharolobus solfataricus]
pH optimum: 5 (at 70°C, assay at) [Saccharolobus solfataricus]
pH range: 3.5-8.5 (pH 3.5: wild-type enzyme shows about 45% of maximal activity, mutant enzyme Y41C shows about 20% of maximal activity. pH 8.5: wild-type enzyme shows about 40% of maximal activity, mutant enzyme Y41C shows about 50% of maximal activity) [Saccharolobus solfataricus]
Temperature optimum: 70 °C (assay at) [Saccharolobus solfataricus]; 95 °C [Saccharolobus solfataricus]
Thermal stability: thermal unfolding is not reversible [Saccharolobus solfataricus]; 70 °C (thermal stability of the wild-type enzyme and its mutant Y41C at pH 5.0 and 70 °C, are similar, with half-life values over 70 h) [Saccharolobus solfataricus]; 80 °C (half-life of wild-type enzyme: 65 h at pH 5.0, 25 h at pH 8.0. half-life of mutant enzyme Y41C: 64 h at pH 5.0, 0.5 h at pH 8.0) [Saccharolobus solfataricus]; 84 °C (Tm-value of mutant enzyme Y41C at pH 8.0 is 83.5°C) [Saccharolobus solfataricus]; 90 °C (half-life of wild-type enzyme: 60 h at pH 5.0, 0.5 h at pH 8.0. half-life of mutant enzyme Y41C: 20 h at pH 5.0, 0.25 h at pH 8.0) [Saccharolobus solfataricus]; 94 °C (Tm-value of wild-type enzyme at pH 8.0 is 94.4°C) [Saccharolobus solfataricus]; 97 °C (Tm-value of mutant enzyme Y41C at pH 5.0 is 97.3°C) [Saccharolobus solfataricus]; 104 °C (Tm-value of wild-type enzyme at pH 5.0 is 104.3°C) [Saccharolobus solfataricus]
Cloning: expression in Escherichia coli [Saccharolobus solfataricus]
Names used: signature amidase [Saccharolobus solfataricus]